titanium dioxide (part 4 of 13)
Mus musculus, Comparative Toxicogenomics Database, MeSH C009495

- Abcd2, Abtb2, Acnat2, Aox3, Apcs, Atp2a2, Bag3, Bhmt, Ca3, Ccdc117, Ces2a, Cflar, Cnst, Creb3l2, Cyp2b9, Cyp2c29, Cyp2c38, Cyp2c39, Cyp3a11, Cyp4a10, Ddit3, Dio1, Dnajb1, Dnajb4, Dnajb9, Eif2ak3, Fam13a, Fgf21, Ficd, G0s2, Hc, Herpud1, Hspa1a, Hspa1b, Ildr2, Irf2bp2, Mtmr4, Mug2, Pebp1, Pim3, Plekhf1, Plin4, Ppp1r3b, Raet1e, Rtn4, Slc16a12, Slc16a7, Slco1a4, Syvn1, Tbccd1, Tpmt, Trio, Ubc, Zfp9 (PMID 31298478)
- Ccl2, Ccl3, Ccl4, Ccl7, Cfb, Ctsk, Cxadr, Cxcl1, Dmkn, Fcgr2b, Gpnmb, H2-Eb1, H2-K1, H2-T22, H2-T23, Hal, Il4i1, Itih4, Mmp12, Mmp13, Ms4a7, Noxo1, Npy, Rgs1, Saa3, Slc26a4, Slpi, Spp1, Trem2, Zranb3 (PMID 19464567)
- Akt1s1, Akt2, Apc, Chd7, Cyfip1, Diaph1, Flywch1, Foxo3, Fzd5, Gas2l1, H2-M11, H4c16, Ikbkb, L1cam, Lgr4, Lrrc19, Mapkapk3, Phc1, Pik3r2, Ptch1, Src, Suclg2, Trmt1, Trp53, Ucp2, Ucp3, Zfp608 (PMID 29128614)
- Casp12, Casp3, Casp9, Cldn12, Gata3, Tjp1 (PMID 32333507)
- Atf6, Cyp2c70, Nfe2l2, Nqo1 (PMID 31769605)
- Nos2, Ptgs2, Rela (PMID 28606428)
- Bax, Cycs (PMID 20381595)
- Becn1, Map1lc3b (PMID 29792337)
- Cyp19a1 (PMID 24241477)
- Prl2c2 (PMID 9006111)
- Tgfb1 (PMID 25406100)

Titanium dioxide results in decreased methylation of promoter:
- Aacs, Aard, Aatk, Abca1, Abcc10, Abcc5, Abcd2, Abcg4, Abl2, Abtb1, Abtb2, Acadm, Acan, Acbd5, Acin1, Acot7, Pxylp1, Acsl6, Actl6a, Actn4, Actr5, Adad1, Adam15, Adamts15, Adamts18, Adamts19, Adamtsl3, Adck1, Adcy5, Adcy7, Adcy8, Adcyap1r1, Add3, Adgra2, Adgrb1, Adgrl1, Adh5, Adnp, Adora1, Adora2a, Adora2b, Adpgk, Adra1d, Adra2b, Adrb1, Adrb2, Adrm1, Aebp1, Afg3l1, Afg3l2, Aftph, Agap1, Agbl4, Agfg1, Agfg2, Agl, Ago2, Agpat5, Agps, Aifm2, Ak4, Akap5, Akap8l, Akna, Akr1b1, Akt3, Alcam, Aldh3a2, Alg9, Alkbh3, Alkbh7, Alox12, Amd1, Ammecr1l, Amotl1, Ampd3, Ankfy1, Ankhd1, Ankrd11, Ankrd17, Ankrd26, Ankrd34b, Ankrd37, Ankrd39, Ankrd50, Anks1b, Ano1, Ano10, Anp32a, Anp32e, Anxa11, Ap1g1, Ap1m1, Ap1s2, Ap2a1, Ap3b1, Apba1, Apbb2, Apbb3, Aph1b, Aph1c, Aplp2, Appl1, Aprt, Aptx, Aqp11, Aqp3, Arf2, Arf3, Arf4, Arfgap1, Arfgap2, Arfip1, Arg2, Arhgap1, Arhgap11a, Arhgap23, Arhgap26, Arhgap33, Arhgap35, Arhgap39, Arhgef10, Arhgef12, Arhgef16, Arhgef2, Arhgef25, Arhgef28, Arhgef7, Arid1a, Arid3a, Arid3b, Arid3c, Arid4a, Arid5a, Arl15, Arl2bp, Arl6, Arl8a, Armc7, Armcx4, Arpc3, Arpp21, Arrb2, Arsi, Artn, Asah1, Asap1, Asap2, Asap3, Asb1 (PMID 35295148)
- Asb6, Asb8, Ascc3, Asf1b, Asic2, Bnc1, Asns, Ass1, Aste1, Asxl1, Asxl3, Ate1, Atf2, Atf3, Atf4, Atf7, Atl2, Atp11b, Atp11c, Atp1a1, Atp2a2, Atp2b1, Atp2c1, Atp5me, Atp6ap2, Atp6v0a1, Atp6v0b, Atp6v0c-ps2, Atp6v0d1, Atp8a1, Atp8b2, Atrip, Atrnl1, Atxn1, Atxn2, Atxn7, Atxn7l2, Atxn7l3, Aurkaip1, Aurkb, Auts2, Avl9, Axin1, Axin2, AY074887, B3galnt2, B3glct, B3gnt2, B3gnt4, B3gnt8, B4galnt1, B4galnt4, B4galt1, B4galt5, Bahcc1, Bahd1, Adgrb3, Baiap2, Baiap2l1, Bambi-ps1, Barhl2, Barx1, Barx2, Bax, Baz1b, Bcat2, Bcl11a, Bcl11b, Bcl2l11, Bcl7a, Bcl7b, Bcor, Bdnf, Bend3, Bend4, Bend5, Bhlhe40, Bhlhe41, Bicdl1, Bid, Bik, Birc2, Birc6, Blvra, Bmp2, Bmp8a, Bmp8b, Bmper, Bmpr1a, Bmpr2, Bms1, Bnc2, Bnip2, Bnip3, Bnip3l, Bod1, Bok, Boll, Brd2, Brd3, Brip1, Brms1l, Bsdc1, Btbd1, Btbd16, Btbd3, Btbd9, Btg1, Bzw1, C1qbp, C1qtnf4, Cables1, Cabp1, Cacna1g, Cacna1h, Cacna2d2, Cacnb1, Cacnb2, Cacnb3, Cacng6, Cadm1, Cadm4, Cadps, Calm1, Calm2, Camk2b, Camk2n1, Camkk2, Camta1, Cand1, Canx, Cap1, Capn1, Caprin2, Capza2, Golm2, Casd1, Casp8ap2, Cast, Cbfa2t3, Cbll1, Cbln2, Cbr3, Cbs, Cbx2, Cbx4, Cbx7, Cbx8, Cc2d1b, Ccdc117, Ccdc126 (PMID 35295148)
- Ccdc134, Ccdc30, Ccdc57, Mix23, Ccdc6, Ccdc71, Cenatac, Ccdc85c, Ccdc88a, Ccdc88c, Yju2, Ccnd1, Ccnd2, Ccne1, Ccnjl, Ccnt1, Ccnt2, Cd151, Cd164, Cd24a, Cd2ap, Cd37, Cd48, Cdc37l1, Cdc42bpa, Cdc42bpg, Cdc42ep3, Cdc42ep4, Cdc42se1, Cdc42se2, Cdc6, Cdc73, Cdca7l, Cdh3, Cdh7, Cdipt, Cdk1, Cdk11b, Cdk16, Cdk19, Cdk2ap2, Cdk5r2, Cdk5rap2, Cdkn1a, Cdkn1c, Cdkn2a, Cdkn2c, Cdr2l, Cdt1, Cdyl, Cebpa, Cebpb, Cecr2, Hdhd5, Celf4, Celsr1, Celsr3, Cep152, Cep250, Cep41, Cep55, Cep68, Cep85, Cers5, Cetn3, Cggbp1, Cgn, Chac1, Chaf1b, Chchd7, Chd4, Chd6, Chd9, Chic1, Chka, Chml, Chmp7, Chn2, Chrm4, Chst15, Chsy3, Churc1, Cib2, Cic, Cilp2, Cirbp, Cisd3, Cited1, CK137956, Cks2, Clasp1, Clasrp, Cldn23, Clic4, Clk3, Clns1a, Clock, Clptm1l, Cltc, Cmpk2, Cmtm3, Cnih3, Cnksr2, Cnnm2, Cnot1, Cnot11, Cnot6l, Cnot8, Cnpy2, Cnr1, Coasy, Coil, Col12a1, Col25a1, Col27a1, Col5a1, Col6a2, Col8a2, Commd2, Commd3, Comtd1, Copb1, Coq10b, Coq7, Cox20, Cox5a, Cox6a1, Cpeb1, Cpeb4, Cpne1, Cpne5, Cpne8, Cpsf2, Cpz, Creb1, Crebbp, Crebzf, Crim1, Crocc, Crot, Crtac1, Cry2, Cryl1, Cryz, Csde1, Csnk1g2, Csnk1g3, Csrnp2, Csrp1, Csrp2 (PMID 35295148)
- Cstf2, Cstf3, Ctbp2, Ctbs, Ctcf, Ctdp1, Ctnna1, Ctnna2, Ctnna3, Ctnnal1, Ctnnb1, Ctnnd2, Ctps1, Ctr9, Ctsb, Ctsd, Cttnbp2nl, Ctxn1, Cul2, Cul9, Cux1, Cxadr, Cxxc4, Cxxc5, Cyba, Cyld, Cyp1b1, Cyp24a1, Cyp2r1, Ccn1, D16Ertd472e, D4Ertd617e, D5Ertd579e, Dab2, Dalrd3, Dand5, Dap, Dap3, Dapk2, Dapk3, Dars1, Daxx, Dazap2, Dbn1, Dbndd2, Dbx2, Dcaf1, Dcaf11, Dcaf12, Dcaf4, Dcbld2, Dcdc2a, Dcdc2c, Dck, Dcp1b, Dcp2, Dctpp1, Dcun1d2, Dcun1d4, Ddit4, Ddr1, Ddx10, Ddx39a, Ddx41, Ddx43, Ddx50, Ddx6, Dek, Dennd1b, Dennd2a, Dennd3, Dennd4b, Dennd4c, Dennd6b, Denr, Depdc1b, Derl1, Derl3, Deup1, Dgke, Dgkh, Dgkz, Dhrs13, Dhrs3, Dhrsx, Dhx30, Dhx40, Diablo, Diaph3, Dido1, Dis3, Dis3l, Dis3l2, Dixdc1, Dleu2, Dleu7, Dlg1, Dlgap1, Dlk1, Dll1, Dll4, Dlx1as, Dlx6, Dmrt3, Dmrta2, Dmwd, Dnaaf5, Dnaja2, Dnaja4, Dnajb2, Dnajb5, Dnajb9, Dnajc17, Dnajc6, Dnmt1, Dnpep, Dock11, Dock5, Dock8, Dolpp1, Cbarp, Dpp10, Dpp3, Dpp8, Dpy19l1, Dpy19l3, Dpysl5, Drgx, Dtx1, Dtx2, Dus1l, Dusp23, Dusp4, Dusp5, Dusp6, Dusp8, Dut, Dzip1, E2f1, E2f3, E2f5, E4f1, Ebf3, Ebf4, Echdc1, Eci2, Edc3, Edn3, Efcab8, Efcc1 (PMID 35295148)
- Efhd1, Efhd2, Efna1, Efna5, Efnb2, Efnb3, Egln1, Egln2, Egr1, Egr2, Egr3, Ehbp1, Ehd1, Ehd4, Eif1, Eif2b3, Eif2s2, Eif3a, Eif3b, Eif3c, Eif3d, Eif3h, Eif4e3, Eif4ebp2, Eif4enif1, Eif4h, Eif5, Eif5a, Eif5a2, Elac1, Elavl2, Elfn1, Elfn2, Ell, Ell2, Elmo2, Elovl5, Eml4, Emx1, Enah, Eno1, Eno2, Enpp1, Entpd6, Entpd7, Eny2, Ep300, Ep400, Epb41l4a, Epb41l5, Epc1, Epha10, Epha2, Epha4, Epha5, Epha6, Ephb2, Ephb3, Epn2, Eprs1, Eps15, Erbb2, Erbin, Ercc1, Ern1, Espn, Esrp1, Esrra, Etf1, Ets2, Evpl, Evx1, Exoc2, Ext1, F2r, F8a, Faah, Fabp3, Fabp5, Fads2, Fah, Faim, Eeig1, Ramac, Fam117a, Fam131a, Retreg1, Retreg3, Timcc, Alkal1, Fam167a, Fam168a, Fam169a, Arb2a, Antkmt, Fam181b, Entrep2, Fam199x, Fam20a, Fam20c, Fam3c, Tent5a, Tent5b, Tent5c, Dipk1b, Dipk1c, Fam78a, Sack1f, Ciao2b, Fance, Fancg, Far1, Farp2, Fat4, Fbf1, Fbln2, Fbln5, Fbn2, Fbrsl1, Fbxl14, Fbxl16, Fbxl19, Fbxl20, Fbxl21, Fbxl3, Fbxo25, Fbxo3, Fbxo33, Fbxo46, Fbxw4, Fcgr3, Fchsd1, Fchsd2, Fcsk, Fdft1, Fdps, Fech, Fem1a, Fem1b, Fem1c, Fev, Fezf1, Fgf11, Fgf12, Fgf13, Fgf15, Fgf4, Fgf5, Fgfr3, Fgfrl1 (PMID 35295148)
- Fhdc1, Fhl1, Fibcd1, Ficd, Fli1, Flt1, Flvcr1, Flvcr2, Flywch1, Fn1, Fnip1, Fos, Fosb, Fosl1, Fosl2, Foxa2, Foxb1, Foxb2, Foxc1, Foxd1, Foxd3, Foxe1, Foxf1, Foxf2, Foxi3, Foxj1, Foxj2, Foxk2, Foxl1, Foxo3, Foxo6, Foxq1, Frat1, Fryl, Frzb, Fth1, Fus, Fut8, Fxr2, Fyco1, Fyn, Fzd7, Fzd9, G3bp2, Gaa, Gabpa, Gabpb1, Gabpb2, Gabra2, Gad2, Gale, Galnt10, Galnt13, Galnt18, Galnt6, Galnt7, Gan, Garem1, Gata2, Gata4, Gata6, Gatad2a, Castor1, Gba2, Gbx2, Gcat, Paxbp1, Gcnt1, Gdf7, Gfi1, Gfpt1, Gfra1, Ggh, Ggta1, Ghitm, Gins2, Gins4, Gipc3, Gjd3, Gk, Gkap1, Glcci1, Glipr2, Glt1d1, Glul, Gmcl1, Gmeb2, Gmps, Gna11, Gna13, Gnb1l, Rack1, Gnb4, Gng12, Gng4, Gng7, Gnl3l, Gnpda2, Golga7, Got1, Got1l1, Got2, Gpaa1, Gpam, Gpatch8, Gpc1, Gpc3, Gpc4, Gphn, Gpr12, Gpr135, Gpr137, Gpr137b-ps, Gpr139, Gpr155, Gpr156, Gpr157, Gpr19, Gpr6, Gprc5a, Gprc5c, Gps2, Gpsm1, Gpx3, Gramd1b, Gramd4, Grb14, Greb1l, Grhl1, Grhl3, Grid1, Grid2, Grid2ip, Grik2, Grik3, Grin2a, Grin3a, Grk5, Grk6, Grm8, Grpel1, Gsc2, Gse1, Gsn, Gss, Gsto1, Gsto2, Gstt2, Gstz1, Gtf2f1 (PMID 35295148)
- Guf1, Guk1, Gxylt1, H2az2, H2az1, H2-Q10, H3c6, H3c8, Hand2, Hap1, Hbegf, Hccs, Hcn4, Hcrtr1, Hdac11, Hdac2, Hdhd2, Hdhd3, Hectd1, Hectd2, Helt, Helz, Herc3, Hes1, Hes6, Hexim2, Hey1, Hfm1, Hgh1, Hic1, Hic2, Hif1a, Hinfp, Hip1, Hipk1, Hipk2, H4c1, Hk2, Hlx, Hmga1, Hmga2, Hmgn1, Hmgn2, Hmx1, Hmx3, Jpt1, Jpt2, Hnrnpa0, Hnrnpa3, Hnrnpd, Hnrnpf, Hnrnpll, Hnrnpr, Hnrnpul1, Homez, Hook1, Hoxa1, Hoxa10, Hoxa11, Hoxc10, Hoxc12, Hoxd1, Hoxd10, Hoxd11, Hoxd3, Hpcal1, Hpdl, Hpgd, Hrh3, Hrk, Hs3st1, Hs3st3a1, Hs3st3b1, Hs3st6, Hs6st2, Hs6st3, Hsbp1, Hsd11b2, Hsd17b12, Hsdl2, Hsp90ab1, Hspa12a, Hspa4, Hspa5, Hspa8, Hspg2, Htatip2, Htr1b, Htr1f, Htr6, Htr7, Htt, Hyal3, Hyou1, Iars1, Icam5, Cilk1, Icosl, Id1, Id2, Id3, Idh2, Idh3a, Iffo2, Ifnar2, Ifrd1, Ifrd2, Ift27, Ift57, Ift74, Igf2bp1, Igf2bp3, Igf2r, Igfbp3, Ihh, Il12rb1, Il13, Il17d, Il17rd, Il1rap, Il4ra, Ilf3, Hacl2, Impa2, Impdh1, Inhbb, Ino80, Ino80d, Inpp5a, Inpp5f, Inppl1, Insig1, Insm1, Ints10, Ints3, Ipo13, Ipo4, Ipo5, Ipo7, Iqcc, Irf2bp2, Irf8, Irs1, Irs4, Irx1, Irx3, Irx4, Isl1, Isl2, Islr2 (PMID 35295148)
- Isoc1, Isyna1, Itga3, Itga7, Ivns1abp, Jade2, Jak2, Jph3, Jtb, Ajuba, Jun, Junb, Kank1, Kank2, Kat5, Kat6b, Katnal1, Kbtbd11, Kbtbd8, Kcnc1, Kcnc3, Kcnc4, Kcnd2, Kcnh3, Kcnj10, Kcnj4, Kcnj8, Kcnk12, Kcnk2, Kcnma1, Kcnmb4, Kcnn1, Kcnn2, Kcnq3, Kcns1, Kcns2, Kcnt1, Kctd1, Kctd13, Kctd15, Kctd18, Kctd20, Kctd5, Kctd6, Kdelr2, Kdm2b, Kdm3a, Kdm4b, Kdm6a, Kdsr, Khdrbs1, Khdrbs2, Khsrp, Kidins220, Kif11, Kif13a, Kif13b, Kif14, Kif1b, Kif20a, Kif20b, Kif21a, Kif26a, Kif26b, Kif27, Kif5c, Kit, Kitl, Klf11, Klf13, Klf16, Klf5, Klf7, Klf8, Klf9, Klhl14, Klhl22, Klk8, Kmt2e, Kpna2, Kpna4, Kpnb1, Kri1, Ksr1, Ksr2, Kyat1, L3mbtl1, L3mbtl2, L3mbtl4, Lama5, Large1, Larp1, Larp1b, Larp4b, Lbh, Lbx1, Lca5, Lcorl, Ldlrad3, Ldlrad4, Ldlrap1, Lekr1, Leo1, Lfng, Lhfpl3, Lhfpl5, Lhx2, Lhx4, Lhx6, Limd2, Lims1, Lman1, Lmbr1, Lmna, Lmnb1, Lmo7, Lmtk2, Lmx1a, Lmx1b, Lnpep, Loxl2, Loxl4, Lpar1, Lpcat3, Lrat, Lrba, Lrfn2, Lrfn5, Lrp10, Lrp2, Lrpap1, Lrrc20, Lrrc24, Lrrc27, Lrrc4, Lrrc51, Lrrc56, Lrrc59, Lrrc61, Lrrc8d, Lrrfip1, Lrrfip2, Lrrn2, Lrtm2, Lsm10, Lsm14b, Lsm2, Lsm4, Ltk, Luc7l2 (PMID 35295148)
- Luzp1, Lypd6, Lypla1, Lyrm2, Lyst, Lzts2, Macf1, Madd, Maea, Mael, Maf, Mafb, Mafk, Magi1, Magoh, Malat1, Maml1, Mamld1, Man2a1, Manea, Manf, Maoa, Map1a, Map1b, Map1lc3b, Map2k1, Map3k1, Map3k14, Map3k15, Map3k4, Map3k7, Map3k8, Map4, Map6, Map7, Mapk12, Mapk14, Mapk4, Mapk8ip2, Mapre2, Mapt, Marchf11, Marchf2, Marchf3, Marchf4, Mark4, Mars1, Mast3, Mast4, Mat2b, Matn4, Matr3, Max, Maz, Mbd3, Mblac1, Mbtps2, Mcam, Mcc, Mcf2l, Mcm3ap, Mcoln2, Mcrip1, Mctp1, Mdga1, Saxo6, Me2, Me3, Mecom, Med1, Med12l, Med13, Med18, Med6, Med7, Megf10, Megf9, Meis3, Metap1, Metrnl, Mettl13, Mettl21a, Mettl22, Mettl9, Mex3a, Mex3b, Mex3c, Mff, Mfge8, Mfhas1, Mfn2, Slc68a1, Mga, Mgat1, Mgll, Mgmt, Mgst3, Mia3, Micall2, Mid1ip1, Mier2, Mier3, Mif4gd, Mindy2, Mipep, Mir101a, Mir106a, Mir106b, Mir10a, Mir1192, Mir124a-3, Mir130a, Mir132, Mir148a, Mir149, Mir152, Mir15b, Mir17, Mir181c, Mir1900, MIR193, Mir1931, Mir1932, Mir1938, Mir193b, Mir1966, Mir196b, Mir1982, Mir199b, Mir207, Mir219a-1, Mir219a-2, Mir22, Mir23a, Mir26b, Mir301, Mir3060, Mir3064, Mir3066, Mir3081, Mir3089, Mir3093, Mir3101, Mir3109, Mir335, Mir343, Mir375, Mir423, Mir615, Mir677 (PMID 35295148)
- Mir686, Mir688, Mir704, Mir706, Mir7-2, Mir762, Mir804, Mir9-1, Mir9-3, Mirlet7a-1, Mis18bp1, Mixl1, Nifk, Mknk1, Mknk2, Mlec, Mlf1, Mlf2, Mlkl, MLL2, Mllt1, Mmaa, Mmd, Mmd2, Mme, Mmgt1, Mmp15, Mmp16, Mmp17, Mms22l, Mn1, Mnd1, Mnx1, Mob4, Mocs2, Morc2a, Morc3, Morc4, Morf4l1, Morf4l2, Mpc1, Mphosph6, Mpped2, Mprip, Mpv17l2, Mrpl1, Mrpl12, Mrpl17, Mrpl48, Mrpl53, Mrps14, Mrps16, Mrps18a, Mrps23, Mrps30, Mrps35, Msh2, Msl1, Msl2, Msn, Msx1, Msx3, Mt2, Mta3, Mtdh, Mterf3, Mtfp1, Mtfr1l, Mtif2, Mtmr4, Mtr, Mtss1, Mtus1, Mvd, Mybl1, Myc, Nol3, Mycbp, Mycbpap, Mydgf, Myef2, Myh10, Myh14, Myl12b, Mylip, Myo10, Myo1g, Myo5a, Myo5c, Mysm1, Mzt2, Naa10, Naa25, Nab1, Nabp1, Nagk, Naglu, Nags, Nampt, Napa, Napepld, Ice2, Nat10, Naa60, Nav2, Nbea, Nbl1, Ncapg, Nceh1, Nckap1, Nckap5l, Ncln, Ncoa3, Ncoa4, Ncoa5, Ncs1, Ncstn, Ndc80, Ndrg1, Ndufa10, Ndufa13, Neat1, Nectin2, Nefl, Nefm, Nelfa, Nes, Neurl2, Neurod2, Neurog1, Neurog3, Nfat5, Nfatc1, Nfatc2, Nfatc4, Nfe2l1, Nfe2l2, Nfia, Nfib, Nfix, Nfkb2, Nfkbiz, Nfrkb, Nfu1, Ngb, Ngdn, Ngly1, Nhlrc4, Nit2, Nkain2, Nkain3 (PMID 35295148)
- Nktr, Nkx1-2, Nkx2-1, Nkx2-5, Nkx3-2, Nkx6-1, Nkx6-2, Nmt2, Nob1, Nog, Nol10, Nol11, Nol4, Nol7, Nop56, Npas2, Npas4, Npb, Npc1, Npcd, Npdc1, Nphp3, Npm1, Npr1, Npr2, Npr3, Npy, Nr1d2, Nr2c1, Nr2e1, Nr3c1, Nr4a2, Nr4a3, Nrbf2, Nrbp2, Nrdc, Nrg2, Nrip3, Nrp1, Nsfl1c, Nsun7, Nt5c1a, Nt5c2, Ntan1, Ntng1, Ntng2, Ntpcr, Ntrk2, Ntrk3, Nubp1, Nucks1, Nudt18, Nudt8, Nudt9, Nup133, Nup50, Nup54, Nup93, Nxph4, Oaf, Oaz1, Oaz2-ps, Ocln, Odc1, Odf2l, Ogdh, Ogdhl, Ogfr, Ogfrl1, Olfm1, Olig1, Olig2, Oma1, Onecut2, Orai3, Orc2, Ormdl3, Osbpl11, Osbpl3, Osbpl6, Oscp1, Osgin2, Osr2, Ost4, Otop1, Otop3, Otp, Otud4, Otx1, Ovol2, Oxr1, Oxtr, P3h1, Pa2g4, Pabir1, Pacsin1, Pacsin3, Padi2, Paics, Paip2b, Pak1ip1, Pank1, Pank2, Pank3, Tent2, Tent4b, Papss1, Paqr9, Pard6b, Parl, Parp1, Parp11, Parp6, Patj, Patz1, Pax2, Pax3, Pax5, Pax7, Pax9, Pbk, Pbx4, Pcbp4, Pcdh1, Pcdh8, Pcdha2, Pcdha4, Pcdha5, Pcdha6, Pcdhac1, Pcdhac2, Pcdhgc3, Pcdhgc4, Pcf11, Pcna, Pctp, Pcx, Pcyt1a, Pdcd6, Pdcl3, Pde1b, Pde2a, Pde4a, Pde4dip, Pde8a, Pdhb, Pdia5, Pdk1, Pdk2, Pdlim1 (PMID 35295148)
- Pdlim5, Pdrg1, Pdxdc1, Pear1, Pelp1, Pemt, Perp, Pet117, Pex1, Pex3, Pfkfb2, Pfkfb3, Pfkl, Pfn2, Pgap6, Pgbd5, Pggt1b, Pgls, Pgm2l1, Pgpep1, Pgr15l, Pgrmc2, Phc1, Phc2, Phf10, Phf13, Phf21b, Phf8, Phlda2, Phlda3, Phlpp1, Phospho1, Phyhipl, Pi4k2b, Pias1, Pias3, Pibf1, Piezo1, Pigg, Pigt, Pigv, Pigyl, Pigz, Pik3ap1, Pik3c2a, Pik3c3, Pik3r1, Pik3r3, Pim1, Pim3, Pip4k2b, Pitpnm1, Pitrm1, Pitx1, Pitx2, Pkdcc, Pkia, Pkn2, Pknox1, Pkp1, Pla2g12a, Pla2g15, Pla2g6, Plac9, Plagl1, Pld5, Plec, Plek2, Plekha2, Plekhf2, Plekho1, Plk2, Plod3, Pltp, Plxnb2, Pnma2, Pnpla2, Pnpla6, Pnrc2, Poc1b, Podxl2, Pogz, Pold2, Polg2, Poln, Polr2d, Rbp4, Polr2j, Polr2m, Polr3d, Polr3h, Polr3k, Pomt1, Pomt2, Por, Porcn, Pot1b, Pou2f1, Pou3f2, Pou4f3, Ppara, Ppard, Ppat, Ppia, Ppif, Ppih, Ppm1d, Ppm1g, Ppm1h, Ppm1l, Ppp1cc, Ppp1r1b, Ppp1r37, Ppp1r9b, Ppp2r1a, Ppp2r3d, Ppp2r5a, Ppp2r5e, Ppp3ca, Ppp6r1, Pramel1, Prdm12, Prdm13, Prdm2, Prdm4, Prdm6, Prdm9, Prdx1, Prex1, Prkaa2, Prkab1, Prkar1a, Prkcb, Prkcq, Prkcz, Prkd1, Prkd2, Prkd3, Prmt1, Prmt8, Prnp, Prodh, Prokr1, Prom1, Prpf4b, Prr14, Prr16, Prr3, Prr5, Prrc2a, Prrg4 (PMID 35295148)
- Prrt2, Prss12, Prtg, Psma1, Psma4, Psma5, Psma6, Psmb2, Psmc1, Psmd11, Psmd6, Psme1, Ptbp3, Ptch1, Ptchd1, Ptdss2, Pten, Ptf1a, Ptgfrn, Ptgis, Pth1r, Pthlh, Ptma, Ptpn12, Ptpn13, Ptpn14, Ptpn18, Ptpn4, Ptprb, Pum2, Nectin1, Pwp1, Pygo1, Pygo2, Pym1, Qrich1, Qser1, Qsox2, R3hcc1l, RAB1, Rab11fip3, Rab11fip4, Rab11fip5, Rab12, Rab15, Rab33b, Rab37, Rab39a, Rab3d, Rab43, Rab6a, Rab8a, Rabepk, Rabgap1, Rabgef1, Rabggta, Rabggtb, Rac1, Rac3, Rad21, Rad23b, Rad51ap2, Raet1a, Rai1, Ralb, Ralbp1, Ralgps2, Raly, Ranbp17, Ranbp6, Rap1gds1, Rap2b, Rap2c, Rapgefl1, Raph1, Rara, Rarb, Rarg, Rarres1, Rars1, Rasal2, Rasd2, Rasgrf1, Rasgrp1, Rasgrp2, Rasl10a, Rasl11b, Rassf1, Rassf10, Rassf5, Raver2, Rb1, Rbbp6, Rbck1, Rbfox3, Rbl1, Rbm10, Rbm14, Rbm15, Rbm20, Rbm24, Rbm34, Rbm39, Rbm46, Rbm4b, Rbmx, Rbmx2, Rbpj, Rbpjl, Rbpms, Rbpms2, Rcan3, Rcn1, Rcor1, Reck, Reep3, Rel, Relb, Reln, Rere, Rev1, Rffl, Rfk, Cop1, Rfx1, Rfx3, Rfx7, Rgmb, Rgs2, Rhbdf2, Rhbg, Rheb, Rhobtb1, Rhof, Rhog, Rhou, Rhov, Rhpn2, Rimkla, Rims1, Rims2, Rin3, Ring1, Riok2, Rmnd5a, Rnaset2b, Rnd3, Rnf114, Rnf126, Rnf13 (PMID 35295148)
- Rnf144a, Rnf145, Rnf182, Rnf19b, Rnf2, Rnf214, Rnf24, Rnf32, Rnf34, Rnf38, Rnf4, Rnf7, Rnft1, Rnh1, Rock1, Ror1, Rora, Rpa2, Rpl11, Rpl13, Rpl13a, Rpl23, Rpl26, Rpl27a, Rpl38, Rplp1, Rprd1b, Rprd2, Rps11, Rps14, Rps15, Rps16, Rps19, Rps27l, Rps6ka2, Rps6ka4, Rras2, Rrbp1, Rreb1, Rrm2, Rrm2b, Rrn3, Rrs1, Rsbn1l, Rtkn, Rtn2, Rtn4, Rtn4rl2, Rundc3b, Runx1, Rusc2, Rxra, S1pr2, Sacm1l, Sall3, Samd12, Samd4, Sap30l, Sars1, Sart1, Sash1, Sass6, Sat1, Sav1, Sbno1, Sbno2, Sc5d, Scaf11, Scaf8, Scamp1, Scara3, Scarb1, Scarna10, Scfd1, Scg3, Schip1, Scn5a, Scpep1, Scrn1, Scrt1, Scube3, Sdc1, Sdf2l1, Sdk2, Sdr39u1, Sec11a, Sec14l1, Sec16a, Sec22a, Sec63, Selenos, Sema3b, Sema4b, Sema4c, Sema4g, Sema6b, Sema6c, Sema6d, Senp1, Senp2, Septin11, Septin4, Septin7, Septin9, Serinc1, Serpine2, Sertad1, Sertad3, Sertad4, Sesn3, Set, Setd1a, Setd2, Setd7, Setx, Sez6l, Sf1, Sf3a3, Sf3b1, Sf3b4, Sfmbt1, Sfrp2, Sft2d2, Sgca, Sgip1, Sgk1, Sgk3, Sgo1, Sgpp1, Sgpp2, Sgsm1, Sh3bp2, Sh3kbp1, Sh3rf1, Sh3rf3, Shank2, Shank3, Shc3, Shd, Shisa3, Shisa9, Shisal2a, Shmt1, Siah1a, Siah1b, Siah2, Sidt2, Sik1, Sim1, Sim2, Sin3a (PMID 35295148)
- Sipa1l1, Sirt3, Sirt4, Six1, Six2, Six6, Skap2, Ski, Skil, Skor1, Skp1, Slain2, Slc11a2, Slc12a2, Slc12a5, Slc12a7, Slc13a5, Slc15a4, Slc16a1, Slc16a6, Slc19a2, Slc20a1, Slc22a23, Slc24a4, Slc25a22, Slc25a26, Slc25a28, Slc25a36, Slc25a4, Slc25a42, Slc25a51, Slc26a1, Slc27a3, Slc29a1, Slc29a2, Slc29a3, Slc29a4, Slc2a4, Slc30a1, Slc30a3, Slc30a9, Slc31a2, Slc32a1, Slc34a2, Slc35a2, Slc35b1, Slc35b3, Slc35d1, Slc35f3, Slc35f5, Slc37a4, Slc38a1, Slc38a2, Slc39a13, Slc39a14, Slc41a1, Slc43a1, Slc44a5, Slc45a3, Slc47a1, Slc4a7, Slc5a6, Slc6a15, Slc7a10, Slc9a2, Slc9a7, Slc9a8, Slco2a1, Slco5a1, Slf2, Slit3, Slmap, Slx4, Smad1, Smad2, Smad4, Smad7, Smarca2, Smarcc2, Smarcd1, Ppp4r3b, Smg7, Smndc1, Smoc1, Smoc2, Smtnl2, Smug1, Smyd3, Snap29, Snapc1, Snd1, Snf8, Snhg8, Snn, Snora15, Snora21, Snora24, Snora26, Snora28, Snora2b, Snora3, Snora41, Snora5c, Snora7a, Snord110, Snord15a, Snord32a, Snord58b, Snord61, Snord68, Snord72, Snord73b, Snord82, Snord87, Snord96a, Snrnp70, Snrpa, Snrpc, Snrpg, Sntg1, Sntg2, Snx13, Snx14, Snx24, Snx32, Snx4, Snx9, Socs1, Socs2, Socs5, Socs7, Sod1, Sod2, Sos1, Sowahb, Sowahd, Sox11, Sox14, Sox17, Sox2, Sox3, Sox4, Sox7, Sp2, Sp3, Sp4, Sp8, Spag5, Spast, Spata13 (PMID 35295148)
- Spata2, Spata20, Spata3, Spata6, Spats2, Spats2l, Spdl1, Specc1, Specc1l, Speg, Spg11, Sphk1, Sphk2, Spop, Sppl3, Spr, Spred1, Spred2, Spry2, Spryd4, Spsb1, Spsb2, Spsb4, Sptb, Spty2d1, Sqor, Srek1, Srfbp1, Srgap1, Srm, Srp19, Srp9, Srsf1, Srsf11, Srsf4, Srxn1, Ssbp1, Ssh2, Ssrp1, Sstr2, Sstr4, Ssx2ip, St3gal1, St3gal3, St3gal5, St3gal6, St6galnac4, St8sia2, St8sia4, St8sia5, Stag1, Stag2, Stam2, Stard3, Stard4, Stat5a, Stau1, Stc2, Steap2, Stil, Stimate, Stk11, Stk25, Stk3, Stk32c, Stk35, Stmn1, Strada, Stt3a, Stub1, Stx18, Stx3, Stx4a, Stx5a, Stx6, Sumo2, Sumo3, Sun1, Sun2, Supt16, Supt20, Supt4a, Surf1, Surf2, Surf6, Suv39h2, Suz12, Svbp, Swap70, Syndig1, Syndig1l, Synpo, Sypl1, Sypl2, Syt14, Syt6, T, Tab2, Taf5, Tafa5, Tagap1, Tal1, Taok2, Tatdn2, Tbc1d1, Tbc1d14, Tbc1d15, Tbc1d2, Tbc1d22a, Tbc1d24, Tbc1d31, Tbc1d5, Tbc1d7, Tbl1xr1, Tbl2, Tbrg3, Tbrg4, Tbx1, Tbx15, Tbx18, Tbx2, Tbx21, Tbx3, Eloa, Tcf7l1, Tcf7l2, Tfap2b, Tctn3, Tdrd1, Tdrkh, Tead1, Tecr, Tef, Tenm4, Terc, Tert, Tet1, Tet2, Tex10, Tex264, Tex9, Tfam, Tfap2a, Tfap2c, Tfcp2, Tfdp2, Tfeb, Tfg, Tfrc, Tgfbr1 (PMID 35295148)
- Tgif1, Tgoln2, Thbs4, Thoc1, Thoc2, Thoc6, Thoc7, Tial1, Timeless, Timm17a, Timm44, Timm50, Timp3, Tiparp, Tirap, Tkt, Tle2, Tle4, Tll2, Tlx1, Tlx3, Tmbim6, Tmco1, Tmed1, Tmeff2, Tmem108, Tmem131, Tmem132c, Tmem147, Tmem14c, Tmem161b, Tmem163, Tmem18, Tmem185b, Tmem200b, Tmem200c, Tmem221, Tmem229b, Tmem235, Tmem254, Tmem41a, Tmem42, Tmem44, Rxylt1, Tmem51, Tmem63a, Tmem87b, Tmem98, Tmf1, Tmpo, Tmsb10, Tmub2, Tmx1, Tmx3, Tmx4, Tnfaip2, Tnfaip3, Tnfrsf21, Tnk2, Cnot12, Tnrc18, Tnrc6b, Tob1, Tob2, Tollip, Tom1l1, Tomm40, Tonsl, Top2b, Topbp1, Tox, Tpbg, Tpm1, Tpm2, Tpm4, Tpp2, Tpst1, Tpt1, Tra2a, Tra2b, Ift54, Traf4, Trank1, Trappc9, Trib1, Tril, Trim11, Trim26, Trim32, Trim37, Trim44, Trim45, Trim59, Trim62, Trim65, Trim67, Trim8, Triobp, Trnau1ap, Trnp1, Trnt1, Troap, Trp53inp1, Trp53inp2, Trp53rkb, Trpc4, Trpm6, Trps1, Tsc1, Tsc22d1, Tsen34, Tsg101, Tsku, Tsnax, Tspan15, Tspan2, Tspyl5, Tssc4, Tssk6, Ttc14, Ttc39a, Ttc9b, Ttk, Ttll1, Ttll4, Ttll6, Ttll8, Tuba4a, Tubb2b, Tubb4b, Tubb3, Tubgcp3, Tubgcp5, Tubgcp6, Tufm, Tulp3, Tusc1, Txlna, Txnl1, Txnrd1, Txnrd2, Tyk2, Tyms, U2af2, Uap1, Uba6, Ubac1, Ubap2, Ubash3b, Ubb (PMID 35295148)
- Ubc, Ube2c, Ube2d2a, Ube2e2, Ube2h, Ube2m, Ube2n, Ube2o, Ube2s, Ube3a, Ube3c, Ube4b, Ubl3, Ubqln2, Ubr2, Ubr5, Ubtd2, Ubtf, Ubxn2b, Ubxn8, Uchl3, Uckl1, Ufsp1, Ugcg, Ugdh, Ugp2, Uhrf1, Ulk4, Unc13b, Unc80, Uncx, Ung, Unkl, Upf3a, Urb1, Use1, Usf1, Usf2, Usp1, Usp15, Usp16, Usp2, Usp22, Usp24, Usp28, Usp32, Usp38, Usp42, Usp43, Usp46, Usp49, Usp53, Utf1, Utp14a, Utp3, Utrn, Uxs1, Vac14, Vamp4, Vamp5, Vars1, Vash1, Vav1, Vav2, Vax1, Vcl, Vcpip1, Vdac1, Vdac2, Vdr, Vegfa, Vgll3, Vipr2, Vkorc1l1, Vmac, Vps18, Vps26a, Vps33a, Vps54, Vrk1, Vta1, Wac, Wapl, Wasf2, Wasl, Galnt17, Wdr26, Wdr33, Dync2i2, Wdr43, Wdr44, Wdr45, Wdr47, Wdr48, Wdr5, Wdr6, Wdr75, Wdr77, Wdr86, Wipf1, Wipi1, Wnt1, Wnt11, Wnt2b, Wnt3, Wnt5a, Wnt6, Wnt9a, Wrnip1, Wtap, Wtip, Wwtr1, Xpa, Xpo1, Xpr1, Xrn1, Xrn2, Yaf2, Yars2, Ybx1, Ybx2, Ybx3, Yipf5, Ypel1, Ythdc1, Ythdf3, Ywhaq, Yy1, Zbed3, Zbed4, Zbtb11, Zbtb12, Zbtb14, Zbtb16, Zbtb18, Zbtb24, Zbtb33, Zbtb43, Zbtb45, Zbtb46, Zbtb7a, Zbtb7b, Zbtb9, Zc3h12a, Zc3h15, Zc3h3, Zc3h4, Zc3h6, Zc3hav1, Tut4 (PMID 35295148)
- Zcchc14, Zcchc2, Zdhhc12, Zdhhc13, Zdhhc2, Zdhhc20, Zdhhc5, Zdhhc7, Zeb1, Zfand2a, Zfand2b, Zfand3, Zfat, Zfhx3, Zfp143, Zfp169, Zfp185, Zfp213, Zfp217, Zfp266, Zfp28, Zfp282, Zfp286, Zfp287, Zfp292, Zfp3, Zfp322a, Zfp326, Noazfp, Zfp334, Zfp36, Zfp36l1, Zfp36l2, Zfp384, Zfp386, Zfp395, Zfp407, Zfp41, Zfp423, Zfp438, Zfp451, Zfp503, Zfp513, Zfp516, Zfp52, Zfp523, Zfp536, Zfp541, Zfp57, Zfp575, Zfp580, Zfp592, Zfp597, Zfp60, Zfp606, Zfp62, Zfp622, Zfp639, Zfp641, Zfp655, Zfp658, Zfp663, Zfp667, Zfp687, Zfp691, Zfp706, Zfp740, Zfp771, Zfp784, Zfp804a, Zfp821, Zfp865, Zfp868, Zfp869, Zfp90, Zfpm1, Zfpm2, Zfr, Zfx, Zfyve19, Zglp1, Zhx1, Zic3, Zkscan17, Zkscan3, Zkscan6, Zkscan7, Zmiz1, Zmym3, Zmym4, Znrf2, Znrf3, Zscan18, Zscan22, Zscan25, Zswim4, Zwint, Zyx (PMID 35295148)

Titanium dioxide results in increased methylation of gene:
- Abca1, Abca5, Abcb7, Abcc5, Abcg2, Abhd12, Abhd16a, Abhd17a, Abhd17b, Abi2, Ablim3, Abr, Abtb1, Abtb2, Acat1, Actb, Actr1a, Actr3, Adam10, Adam11, Adam19, Adam22, Adam33, Adam9, Adamts15, Adamts3, Adamts5, Adamtsl4, Adcy2, Adgra2, Adgrb1, Adgrb2, Adgrl1, Adipor1, Adk, Adra2a, Adra2c, Aff2, Agap3, Agbl3, Ago3, Agtpbp1, Ahctf1, AIM1, Aimp2, Ajap1, Ak3, Ak4, Akap8, Akap8l, Akap9, Akirin1, Aktip, Aldoa, Alg13, Alk, Alkbh7, Alpl, Alyref2, Amdhd1, Amer2, Ammecr1, Ammecr1l, Amn, Amph, Ankib1, Ankrd13c, Ankrd50, Anks1b, Ano6, Ano8, Anp32a, Anp32b, Ap1b1, Ap1m1, Ap2m1, Ap3s1, Apbb2, Apln, Aplp2, Apoo, App, Aqp2, Arcn1, Arf1, Arf3, Arhgap28, Arhgap33, Arhgap36, Arhgap39, Arhgdia, Arhgdig, Arhgef10, Arhgef10l, Arhgef16, Arhgef18, Arhgef19, Arhgef2, Arhgef7, Arid2, Arid4b, Arl8a, Armcx5, Arsg, Arx, Asap2, Ascc1, Ascc2, Ascc3, Ascl2, Ascl4, Asic1, Asnsd1, Atad2, Ate1, Atf1, Atf2, Atf3, Atf4, Atf6b, Atf7ip, Atg7, Atn1, Atp1a1, Atp2a3, Atp2b2, Atp2b3, Atp6ap2, Atp6v0d1, Atp6v1g1, Atp8a1, Atp9b, Atrn, Atxn7l3, Atxn7l3b, Auh, Aup1, Auts2, Axin2, Azi2, Azin1, B3galnt1, B3gnt2, B3gnt3, B4galnt2, B4galt1, B4galt3, Bace1, Barhl1, Baz1b (PMID 35295148)
- Baz2a, Bbc3, Bcan, Bcap31, Bcas2, Bcat1, Bcdin3d, Bckdk, Bcl11b, Bcl2l1, Bcl6, Bcor, Bcorl1, Bdnf, Begain, Bend3, Bhlhe22, Bicc1, Bicd2, Bin1, Blvrb, Bmp2, Bmpr1a, Bms1, Bnip1, Bnip3l, Brd3, Bri3bp, Brpf3, Abtb3, Btbd17, Btbd3, Btbd7, Btn1a1, Btnl9, Btrc, Bzw1, C1ql4, C1qtnf4, C2cd2, C2cd4d, Cabin1, Cacna1c, Cacna1i, Cacna2d2, Cacnb4, Cacng2, Cadps, Camk2b, Camkk2, Canx, Capn5, Caprin1, Capzb, Ca7, Carmil3, Casd1, Cask, Caskin1, Caskin2, Casz1, Cbfb, Cbl, Cblb, Cbs, Cbx2, Ccdc106, Ccdc117, Ccdc3, Ccdc30, Ccdc6, Ccdc71, Cenatac, Ccdc85b, Ccdc85c, Ccdc92, Cck, Cckbr, Ccm2, Ccno, Ccpg1, Cd247, Cd80, Cd9, Cdan1, Cdc14a, Cdc25a, Cdc42, Cdc42bpg, Cdc42ep1, Cdc42ep3, Cdc42se2, Cdca4, Cdca7, Cdh2, Cdh23, Cdh3, Cdh4, Cdh6, Cdh8, Cdk19, Cdk2ap1, Cdk8, Cdkn1a, Cdx2, Cebpd, Cebpg, Tmem121b, Celf4, Celf5, Celsr3, Cemip2, Cep112, Cep68, Cep85, Cep97, Cept1, Cers5, Cfap73, Cfl1, Cgn, Chadl, Champ1, Chchd7, Chd9, Chic1, Chmp1b, Chst10, Chst13, Chst14, Chst2, Chst7, Chuk, Ciapin1, Cic, Cisd1, Cited2, Ckb, Clcc1, Cldn6, Cldn7, Clec16a, Clic6, Clint1, Clip1, Clip4, Clk1, Clk2, Clk3, Cmas (PMID 35295148)
- Cmklr1, Cmtm4, Cnksr2, Cnnm3, Bloc1s4, Cnot2, Cnot4, Cnot6, Cntn2, Cog3, Col13a1, Col15a1, Col8a2, Col9a3, Colgalt1, Colgalt2, Commd6, Cops8, Coro6, Cox18, Cox5a, Cpeb2, Cpsf7, Cpxm1, Crat, Creg1, Crlf1, Crlf2, Crocc, Crtap, Csf1, Csf2ra, Csnk1a1, Csnk1g1, Csnk1g3, Csnk2a1, Csnk2b, Cspg4, Csrnp1, Cst6, Ctdp1, Ctif, Ctnna2, Ctnnal1, Ctr9, Ctu1, Cuedc1, Cul1, Cul4b, Cul7, Cutc, Cux1, Cxcl14, Cxxc5, Cyb5d2, CYHR1, Cys1, Cyth3, D1Pas1, D5Ertd579e, Daam1, Dab2ip, Dact1, Dbp, Dcaf10, Dcaf12, Dcaf12l1, Dclre1b, Dcp1b, Dctd, Dctn2, Dctn6, Dctpp1, Dcun1d4, Ddah1, Ddhd1, Ddn, Ddx19b, Ddx20, Ints6l, Ddx3x, Ddx43, Ddx51, Ddx59, Ddx6, Decr1, Degs1, Dek, Dennd5a, Derl1, Dgkg, Dhcr24, Dhrsx, Dhx33, Dhx34, Utp25, Slc49a4, Disc1, Dixdc1, Dkk3, Dlat, Dld, Dleu2, Dlg5, Dlgap1, Dlgap2, Dlk1, Dll3, Dlx5, Dmrta2, Dmrtb1, Dmxl2, Dnajb1, Dnajc21, Dnase2a, Dner, Dnm3, Doc2b, Dock11, Dolpp1, Dpf1, Dpm1, Drap1, Drd1, Drd4, Vps26c, Dstyk, Dusp14, Dusp16, Dusp23, Dvl3, Dync1i1, Dync1li2, Dyrk1b, Dyrk3, Dysf, Dzip3, E2f6, Ebf1, Ebf3, Ebi3, Ece1, Ece2, Ecel1, Edc3, Edem1, Eef1a1, Efhd2, Efnb1, Efr3a (PMID 35295148)
- Efr3b, Efs, Egr3, Ehd1, Eif1, Eif2b5, Eif2s2, Eif4e, Eif5a2, Elavl2, Elavl3, Elf2, Elf4, Elfn1, Elfn2, Elmod2, Elovl2, Elovl4, Elp4, Emc8, Emilin2, Enah, Endod1, Enpp1, Entpd2, Entpd5, Ep300, Epb41, Epb41l4a, Epc2, Epcam, Epha2, Ephb2, Ephb3, Erc2, Ercc4, Ercc5, Erfe, Erh, Eri1, Erlec1, Erp44, Esco1, Esx1, Etnk1, Etv6, Eva1b, Evi5, Evpl, Evx1, Exd2, Exoc2, Faah, Eeig1, Ramac, Fam107b, Pheta1, Fam110b, Pabir2, Hycc1, Alkal1, Nalf1, Fam163a, Fam168b, Fam171a2, Fam174a, Fam181b, Fam185a, Fam199x, Calhm6, Fam3a, Fam43b, Tent5b, Cyrib, Fam50b, Tlcd3a, Sinhcaf, Fam76b, Sack1h, Lratd2, Fam98b, Fars2, Farsb, Fastkd3, Fat1, Fbln7, Fbn2, Fbxl5, Fbxo27, Fbxo31, Fbxo38, Fbxo39, Fbxo43, Fbxo47, Fbxo6, Fbxo9, Fcho2, Fem1c, Fev, Fgf13, Fgf15, Fgf3, Fgf4, Fgf8, Fh1, Fhip1b, Fhit, Fhl2, Fhl3, Fhod3, Fkbp2, Fkbp4, Fkbp5, Flrt2, Fmr1, Fnbp1, Fnbp1l, Fndc3a, Fnip1, Foxa1, Foxd3, Foxe3, Foxo3, Foxo4, Foxo6, Foxp4, Frat1, Frat2, Frmd3, Frmd4a, Frmd5, Frmpd4, Fscn1, Furin, Fxr1, Fyttd1, Fzd2, Fzd8, Gab2, Gabarapl2, Gabra4, Gal3st3, Galnt12, Galnt16, Galnt7, Galnt9, Galr3, Gas2l1, Gata2, Gata3 (PMID 35295148)
- Castor1, Gchfr, Gclc, Gdf1, Gfi1, Gfod1, Gga3, Ggt7, Gigyf2, Gins2, Gjb1, Gk, Glg1, Gli2, Glo1, Gltp, Gm2a, Gmcl1, Gmeb2, Gmpr, Gnai3, Gnao1, Gnas, Gnaz, Gnb1l, Golt1b, Gorasp2, Gp5, Gpatch11, Gpatch3, Gpatch8, Gpbp1, Gpc1, Gpc3, Gpc4, Gpc6, Gpd1l, Gpkow, Gpm6b, Adgra3, Gpr137, Gpr137c, Gpr176, Gpr19, Gpr25, Gpr50, Gpr62, Gpr88, Gphr, Gprc5a, Tamalin, Grid2, Grid2ip, Grik2, Grik5, Grin2c, Grin2d, Grk2, Grm2, Grm5, Gse1, Gsg1l, Gspt1, Gspt2, Gsr, Gtf3c1, Gtf3c4, Gtpbp6, Gt(ROSA)26Sor, Gucy2e, Guf1, H1f0, H1f7, H2az1, H2-T13, H2-Q1, H3f3a, Hacd2, Hbp1, Hcn2, Hcrtr2, Hdac6, Hdgfl3, Hdlbp, Heatr5a, Heg1, Helq, Herpud1, Hes7, Hexim1, Hgs, Hhatl, Hhex, Hif1a, Hif1an, Hint3, Hip1, Hipk3, Hk1, Hltf, Hlx, Hmg20b, Hmga1b, Hmga2, Hmgn1, Hmgxb4, Hnrnpa0, Hnrnpc, Hnrnpdl, Hnrnpf, Hnrnph2, Hnrnpll, Hnrnpm, Hnrnpu, Hook3, Hoxa10, Hoxa13, Hoxa3, Hoxa9, Hoxb5, Hoxb9, Hoxc11, Hoxc13, Hoxd1, Hoxd11, Hoxd3, Hpca, Hpcal4, Hprt1, Hr, Hrk, Hs3st2, Hs3st3b1, Hs3st5, Hs6st1, Hsf5, Hspa4, Hspa4l, Hspb1, Hspe1, Hspg2, Htra1, Htra3, Huwe1, Hycc2, Icam5, Cilk1, Id3, Idh1, Idh2 (PMID 35295148)
- Ier5l, Ifnar1, Igf2bp1, Igf2bp2, Igfbp4, Ikbip, Ikzf4, Il1r1, Il1rap, Il4i1, Il6st, Inca1, Inf2, Ing1, Ing3, Ing5, Inhbb, Ino80, Inpp5e, Insm2, Insr, Insyn2a, Intu, Ip6k1, Iqgap1, Iqsec1, Iqsec2, Iqsec3, Irak1, Irak4, Irf2, Irf2bp2, Irf5, Irgq, Irs1, Irx2, Irx5, Isy1, Isyna1, Itga3, Itga9, Itgb1, Itm2b, Itpka, Itpkc, Jade1, Jak3, Jam2, Jarid2, Jkamp, Josd1, Jph1, Jph3, Jph4, Jpx, Ajuba, Jund, Jup, Kank1, Kank2, Kank3, Kat6b, Kbtbd11, Kbtbd13, Kbtbd2, Kcna7, Kcnc1, Kcnc3, Kcnd3, Kcne5, Kcnip1, Kcnj14, Kcnj4, Kcnj6, Kcnj9, Kcnk10, Kcnk12, Kcnk15, Kcnk3, Kcnn1, Kcnq1, Kcnq1ot1, Kcnq4, Kcns2, Kcnv1, Kctd1, Kctd12, Kctd13, Kctd8, Kdm1a, Kdm2a, Kdm5b, Kdm6a, Kdm7a, Keap1, Khsrp, Kif1b, Kif21b, Kif4, Kif5b, Kifc1, Kirrel2, Klc1, Klf1, Klf10, Klf13, Klf15, Klhdc8a, Klhl21, Klhl24, Klhl26, Klhl36, Klhl40, Klhl7, Krcc1, Krit1, Krt19, Krtcap3, Lactb2, Lama5, Lamc3, Lancl3, Laptm4a, Lats2, Lbx1, Ldb3, Lef1, Lemd3, Leng8, Leo1, Letm1, Letm2, Letmd1, Lfng, Lgi2, Lgr5, Lgr6, Lhx5, Lhx6, Lhx8, Lifr, Lima1, Limk2, Lims1, Lin7a, Lin9, Lingo1, Lipe, Lman2, Lmbrd1 (PMID 35295148)
- Lmnb2, Lnx2, Lox, Loxl1, Lpcat1, Lpo, Lrch2, Lrfn3, Lrig1, Lrig2, Lrp12, Lrp3, Lrrc10b, Lrrc20, Lrrc3, Lrrn2, Lsm11, Lsm14b, Lss, Ltb4r1, Ltb4r2, Ltbp2, Ltbp3, Lypd6b, Macf1, Macir, Macrod1, Macrod2, Maea, Maged1, Maged2, Magi1, Magt1, Maml1, Maml3, Man2b2, Map1lc3a, Map1s, Map3k1, Map3k15, Map3k3, Map3k4, Map3k6, Map6, Map7d1, Map9, Mapk1, Mapk11, Mapk15, Mapk6, Mapk8ip1, Mapk8ip3, Mapt, Marchf4, Marchf6, Marcksl1, Mark2, Marveld1, Mat2a, Matr3, Mbnl3, Mboat1, Mboat7, Mbtd1, Mbtps1, Mbtps2, Mcam, Mcc, Mcm2, Mcoln1, Mcu, Mcur1, Mdc1, Mdga1, Meaf6, Mecom, Med14, Med23, Med26, Med31, Megf9, Mesp1, Mettl14, Mettl16, Mettl21a, Mettl3, Mettl9, Slc72a1, Slc67a2, Mgat4b, Mgat5b, Mib2, Micu2, Midn, Mindy2, Mir760, Mkln1, Mkrn1, Mlf1, Mllt10, Mn1, Mnt, Mob1b, Mob4, Mon1a, Mon2, Morc4, Mpdz, Mppe1, Mras, Mrpl17, Mrpl4, Mrpl41, Mrpl43, Mrps24, Msh5, Msx3, Mtag2, Mtarc2, Mtch1, Mthfd2, Mtmr12, Mto1, Mtor, Mtpn, Mtrf1l, Mtss2, Mtus2, Mtx1, Mul1, Mvb12a, Mvb12b, Mxd1, Mybl1, Mycn, Myh3, Mylip, Myo10, Myo1c, Myo5b, N4bp2, Nacad, Nagpa, Nanos1, Nasp, Nat8l, Naxd, Nbea, Nbn, Ncam1 (PMID 35295148)
